Organism: Shigella flexneri

Member: Glucose-1-phosphate thymidylyltransferase 1, gene rfbA (SF2102), UniProt P37779, EC 2.7.7.24
  dTTP + alpha-D-glucose 1-phosphate + H(+) = dTDP-alpha-D-glucose + diphosphate [RHEA:15225]
  Cofactors: Mg(2+)
  Function: Catalyzes the formation of dTDP-glucose, from dTTP and glucose 1-phosphate, as well as its pyrophosphorolysis.
  Evidence for the pathway: by similarity
Member: dTDP-glucose 4,6-dehydratase, gene rfbB (SF2104), UniProt P37777, EC 4.2.1.46
  dTDP-alpha-D-glucose = dTDP-4-dehydro-6-deoxy-alpha-D-glucose + H2O [RHEA:17221]
  Cofactors: NAD(+)
  Evidence for the pathway: by similarity
Member: dTDP-4-dehydrorhamnose 3,5-epimerase, gene rfbC (SF2101), UniProt P37780, EC 5.1.3.13
  dTDP-4-dehydro-6-deoxy-alpha-D-glucose = dTDP-4-dehydro-beta-L-rhamnose [RHEA:16969]
  Evidence for the pathway: by similarity
Member: dTDP-4-dehydrorhamnose reductase, gene rfbD (SF2103), UniProt P37778, EC 1.1.1.133
  dTDP-beta-L-rhamnose + NADP(+) = dTDP-4-dehydro-beta-L-rhamnose + NADPH + H(+) [RHEA:21796]
  Cofactors: Mg(2+)
  Function: Involved in the biosynthesis of the dTDP-L-rhamnose which is an important component of lipopolysaccharide (LPS) (PubMed:8170390). Catalyzes the reduction of dTDP-6-deoxy-L-lyxo-4-hexulose to yield dTDP-L-rhamnose (By similarity). RmlD uses NADH and NADPH nearly equally well (By similarity).
  Evidence for the pathway: by similarity
Member: Undecaprenyl-phosphate alpha-N-acetylglucosaminyl 1-phosphate transferase, gene wecA (SF3858), UniProt P0AC80, EC 2.7.8.33
  di-trans,octa-cis-undecaprenyl phosphate + UDP-N-acetyl-alpha-D-glucosamine = N-acetyl-alpha-D-glucosaminyl-di-trans,octa-cis-undecaprenyl diphosphate + UMP [RHEA:28090]
  Cofactors: Mg(2+), Mn(2+)
  Location: Cell inner membrane; Multi-pass membrane protein
  Function: Catalyzes the transfer of the GlcNAc-1-phosphate moiety from UDP-GlcNAc onto the carrier lipid undecaprenyl phosphate (C55-P), yielding GlcNAc-pyrophosphoryl-undecaprenyl (GlcNAc-PP-C55).
  Evidence for the pathway: by sequence model
Member: O-antigen polymerase, gene wzy (SF2097), UniProt P37784, EC 2.4.99.27
  n lipid-linked O-antigen repeat units = a lipid-linked O antigen + (n-1) polyisoprenyl diphosphate. PMID:7507920
  Location: Cell inner membrane; Multi-pass membrane protein
  Function: Polymerase involved in the biosynthesis of the lipopolysaccharide (LPS) (PubMed:7507920). Catalyzes the polymerization of the O-antigen repeat units on the periplasmic face of the inner membrane, leading to the formation of the lipid-linked O-antigen molecule (Probable).
  Evidence for the pathway: experimental (PMID:7507920)

Pathway: LPS O-antigen biosynthesis (bacterial outer membrane biogenesis) in Shigella flexneri.
